11,15-dioxo-9-hydroxy-2,3,4,5-tetranorprostan-1,20-dioic acid
Mus musculus, Comparative Toxicogenomics Database, MeSH C527346

Interactions in context:
- HPGDS protein results in increased abundance of 11,15-dioxo-9-hydroxy-2,3,4,5-tetranorprostan-1,20-dioic acid (PMID 17993463)
- PTGDS protein results in increased abundance of 11,15-dioxo-9-hydroxy-2,3,4,5-tetranorprostan-1,20-dioic acid (PMID 17993463)
- PTGS1 protein results in increased abundance of 11,15-dioxo-9-hydroxy-2,3,4,5-tetranorprostan-1,20-dioic acid (PMID 17993463)
